Protective mechanism of SalB against atherosclerosis (AS)
Salvianolic acid B: a promising cardioprotective agent. Yingchun Shao, et al. Front Immunol. 2025 Nov 21;16(NA). PMC12678144, F2

The protective mechanism of SalB against atherosclerosis (AS). SalB ameliorates AS by modulating multiple signaling pathways, including ERK/JNK/MMP-9/2, ERK/JNK/COX-2/PGE2, NF-κB/ERK/AP-1/PAI-1, PPARγ/TLR4/MyD88/p38MAPK, JAK/STAT1, YAP/TAZ/JNK, Syndecan-4/Rac1/ATF2, AMPK/FOXO4/KLF2, AKT/mTOR, and HO-1/NO/iNOS axes

Text mining of the figure suggests these Homo sapiens genes: CD36, RAC1, ATF2, KLF2, ATF6, STAT1, MTOR, ELF2, ATF4, MMP2, NLRP3, TXNIP, XBP1, GSDMD
